Pathway: L-leucine biosynthesis
Organism: Buchnera aphidicola subsp. Uroleucon aeneum

Class: Amino-acid biosynthesis

Sub-pathway: L-leucine from 3-methyl-2-oxobutanoate
Step 2 of 4: 3-isopropylmalate dehydratase large subunit, gene leuC, UniProt Q9EVG5, EC 4.2.1.33
  (2R,3S)-3-isopropylmalate = (2S)-2-isopropylmalate [RHEA:32287]
  Cofactors: [4Fe-4S] cluster
  Evidence for the pathway: by sequence model
Step 3 of 4: 3-isopropylmalate dehydrogenase, gene leuB, UniProt Q9EVG6, EC 1.1.1.85
  (2R,3S)-3-isopropylmalate + NAD(+) = 4-methyl-2-oxopentanoate + CO2 + NADH [RHEA:32271]
  Cofactors: Mg(2+), Mn(2+)
  Location: Cytoplasm
  Evidence for the pathway: by sequence model
